# NAD biosynthesis

Organism: Bacteria and Archaea
Source: COG database 2024

Orthologous groups:
- NadB: Aspartate oxidase (COG0029; category coenzyme transport and metabolism; PDB 1KNP)
- NadC: Nicotinate-nucleotide pyrophosphorylase (COG0157; category coenzyme transport and metabolism; PDB 1O4U)
- NadE: NH3-dependent NAD+ synthetase (COG0171; category coenzyme transport and metabolism; PDB 3HMQ)
- NadA: Quinolinate synthase (COG0379; category coenzyme transport and metabolism; PMID 24498065; PDB 4HHE)
- NadM: Nicotinamide mononucleotide adenylyltransferase (COG1056; category coenzyme transport and metabolism; PDB 1LW7)
- NadD: Nicotinate-nucleotide adenylyltransferase NadD (COG1057; category coenzyme transport and metabolism; PDB 1YUM)
- PncB: Nicotinic acid phosphoribosyltransferase (COG1488; category coenzyme transport and metabolism; PDB 1VLP)
- PncC: Nicotinamide mononucleotide (NMN) deamidase PncC (COG1546; category coenzyme transport and metabolism; PDB 2A9S)
- NadR3: Nicotinamide riboside kinase (COG3172; category coenzyme transport and metabolism; PDB 1LW7)
